Organism: Pseudomonas aeruginosa PAO1
Location: Outer Membrane
General function: transport
Specific function: lipid binding, transporter activity

## Gene Ontology
Component: membrane
Function: lipid binding; transporter activity
Process: transport

Protein: OpmB (opmB, PA2525); also called opmB